Organism: Homo sapiens

Regulation collected from pathway and interaction resources:
1. hsa-miR-1908-3p targets the mRNA of [this gene product] [miRTarBase; PMID 33493381]
2. hsa-miR-223-3p targets the mRNA of [this gene product] [miRTarBase; PMID 33481338]
3. 24756910 inhibits [this gene product] [SIGNOR; PMID 20143778]
4. 6918848 inhibits [this gene product] [SIGNOR; PMID 31908417]
5. Small molecules without a cited paper, each acts on [this gene product]: 30323, 5311, 5352062, 6918638, 6918837 [CancerDrugsDB]
6. Binding partners, no direction known: HDAC2 [HPRD, SPIKE; PMID 11739383, 17145710]; HDAC3 [HPRD, SPIKE, Wang; PMID 11861901, 17145710]; NCOR2 [HPRD, SPIKE; PMID 11739383, 17145710]

Intercellular roles and location: intracellular, receptor, transmembrane

Target: HDAC10
Identifier: Q969S8
Protein name: Polyamine deacetylase HDAC10